Mir465c-1 (MGI:MGI:3718524)
Organism: Mus musculus
Type: Gene Ontology causal activity model

Annotated activities:
- Mir465c-1 acts causally upstream of or within cellular response to leukemia inhibitory factor [expression pattern: PMID 20439489]